Curated chemical-gene interactions, Comparative Toxicogenomics Database
Organism: Homo sapiens

The compound results in decreased activity of protein:
- FUT8 (PMID 12770769)

The compound results in increased alkylation of protein:
- MGMT (PMID 8823159)

Interactions in context:
- [the compound results in increased alkylation of MGMT protein] which affects the folding of MGMT protein modified form (PMID 8823159)

Compound: methyl iodide (MeSH C014055)
